Organism: Homo sapiens
Location: Membrane; Multi-pass membrane protein
General function: Involved in neurotransmitter:sodium symporter activity
Specific function: Terminates the action of GABA by its high affinity sodium-dependent reuptake into presynaptic terminals.
Domains: SNF (PF00209)

## Associated metabolites
Sodium

## Pathways
GABAergic synapse (map04727)

## Gene Ontology
Biological process: neurotransmitter secretion; transmembrane transport
Cellular component: integral to plasma membrane; plasma membrane; integral to membrane
Component: integral to membrane; membrane; integral to plasma membrane; membrane part; intrinsic to membrane; cell part
Function: organic acid transmembrane transporter activity; substrate-specific transmembrane transporter activity; transmembrane transporter activity; neurotransmitter transporter activity; neurotransmitter:sodium symporter activity; organic acid:sodium symporter activity; sodium:amino acid symporter activity; gamma-aminobutyric acid:sodium symporter activity; transporter activity
Molecular function: neurotransmitter:sodium symporter activity; gamma-aminobutyric acid:sodium symporter activity; neurotransmitter binding
Process: neurotransmitter transport; transport; establishment of localization

## References
PMID 14702039, PMID 15489334, PMID 11824941, PMID 17502375

Protein: Sodium- and chloride-dependent GABA transporter 2 (gene SLC6A13, UniProt Q9NSD5, HMDBP03125, locus 12p13.3); also called GAT-2, Solute carrier family 6 member 13